Regulon: RbsR regulon
Species: Thermotoga neapolitana DSM 4359
Database: RegPrecise 3
Biological process: Ribose utilization
Effector: Ribose
Regulator family: LacI
Regulator locus tag: CTN_1627
Regulog: RbsR - Thermotogales
Regulator type: Transcription factor
Regulation mode: repressor
Size: 12 genes in 1 operons
Method: comparative genomics reconstruction; positions are relative to the first gene's start codon

Regulated operons:
- rbsK-rbsD-rbsB-TM0957-rbsA-rbsC-tktA-tktB-drlK-darA-TM0950-rbsR. Sites: TTGTGAAAACGATTTCGAAA at 32 (score 6.5); TTTCGAAAACGATTTCATCA at 44 (score 5.9). Genes: rbsK (CTN_1616): Ribokinase (EC 2.7.1.15); rbsD (CTN_1617): D-ribose pyranase (D-ribose mutarotase) (EC 5.5.1.n1); rbsB (CTN_1618): Ribose ABC transport system, periplasmic ribose-binding protein RbsB (TC 3.A.1.2.1); TM0957 (CTN_1619): hypothetical protein; rbsA (CTN_1620): Ribose ABC transport system, ATP-binding protein RbsA (TC 3.A.1.2.1); rbsC (CTN_1621): Ribose ABC transport system, permease protein RbsC (TC 3.A.1.2.1); tktA (CTN_1622): transketolase, N-terminal subunit; tktB (CTN_1623): transketolase, C-terminal subunit; drlK (CTN_1624): Predicted D-ribulose kinase, FGGY family; darA (CTN_1625): Predicted D-arabinose isomerase; TM0950 (CTN_1626): hypothetical protein; rbsR (CTN_1627): Predicted regulator of ribose utilization, LacI family.
